MNXR152932: 2-oxoglutarate dehydrogenase E2 component

Reaction: succinyl-CoA (MNXM1104774) + (R)-dihydrolipoamide (MNXM1277) = CoA (MNXM727276) + S Succinyldihydrolipoamide (MNXM735018)
Not balanced or not checked.
Compounds:
- succinyl-CoA (MNXM1104774; chebi:57292), C25H35N7O19P3S, charge -5, SMILES CC(C)(COP(=O)([O-])OP(=O)([O-])OC[C@H]1O[C@@H](N2C=NC3=C2N=CN=C3N)[C@H](O)[C@@H]1OP(=O)([O-])[O-])[C@@H](O)C(=O)NCCC(=O)NCCSC(=O)CCC(=O)[O-]
- (R)-dihydrolipoamide (MNXM1277; chebi:43711), C8H17NOS2, charge 0, SMILES NC(=O)CCCC[C@@H](S)CCS
- CoA (MNXM727276; chebi:57287), C21H32N7O16P3S, charge -4, SMILES CC(C)(COP(=O)([O-])OP(=O)([O-])OC[C@H]1O[C@@H](N2C=NC3=C2N=CN=C3N)[C@H](O)[C@@H]1OP(=O)([O-])[O-])[C@@H](O)C(=O)NCCC(=O)NCCS
- S Succinyldihydrolipoamide (MNXM735018; biggM:sdhlam)
EC numbers: 2.3.1.61 (dihydrolipoyllysine-residue succinyltransferase)

The same reaction in each source database:
- BiGG AKGDHe2r (2-oxoglutarate dehydrogenase E2 component): Dihydrolipoamide C8H17NOS2 + Succinyl-CoA = Coenzyme A + H+ + S Succinyldihydrolipoamide C12H20NO4S2
- BiGG AKGDb (Oxoglutarate dehydrogenase (dihydrolipoamide S-succinyltransferase)): Succinyl-CoA + Dihydrolipoamide C8H17NOS2 = Coenzyme A + S Succinyldihydrolipoamide C12H20NO4S2
- BiGG AKGDbm (Oxoglutarate dehydrogenase dihydrolipoamide S succinyltransferase): Dihydrolipoamide C8H17NOS2 + Succinyl-CoA = Coenzyme A + S Succinyldihydrolipoamide C12H20NO4S2
